Compound: Rhombifoline
KEGG compound C10781
Also called: (1R)-3-(3-Butenyl)-1,2,3,4,5,6-hexahydro-1,5-methano-8H-pyrido[1,2-a][1,4]diazocin-8-one

Properties:
- Formula: C15H20N2O
- Exact mass: 244.1576
- Mol weight: 244.33

Classification:
- Phytochemical compounds > Alkaloids > Alkaloids derived from lysine > Quinolizidine alkaloids

Cross-references:
- CAS: 529-78-2
- PubChem: 12964
- KNApSAcK: C00002234
- NIKKAJI: J102.936C
